Pathway figure: Working model for Gpr175 function as an enhancer of Hh signaling
Paper: The Orphan G Protein-coupled Receptor Gpr175 (Tpra40) Enhances Hedgehog Signaling by Modulating cAMP Levels. Jaskirat Singh, et al. J Biol Chem. 2015 Dec 4;290(49):29663-29675. PMC4705964, F8
Candidate Homo sapiens genes, from OCR of the figure and alias matching: SUFU, SMO, PTCH1, GLI1
Candidate Mus musculus genes, from OCR of the figure and alias matching: Sufu, Smo, Ptch1, Gli1

Caption: Working model for Gpr175 function as an enhancer of Hh signaling. Left panel, in the absence of Hh, Ptch1 in the primary cilium suppresses the activity of Smo and prevents its localization to cilia. Gpr175 is not present in cilia (its depiction on the plasma membrane is speculative) and so does not interact with ciliary Gαi, leading to high local concentrations of cAMP. cAMP stimulates PKA (asterisks denote active forms of all proteins) to phosphorylate full-length Gli3 (and Gli2; Gli-FL), which triggers proteasome-dependent cleavage of Gli3 into its repressor form (Gli-R). Gli3-R represses transcriptional activation of the Hh pathway target genes, thus the pathway is off. T-bars indicate inhibition; arrows indicate stimulation. Right panel, in the presence of Hh stimulation, Ptch1 is removed from cilia, allowing Smo to enter cilia and become activated. This leads to accumulation of Gpr175 in cilia, where it interacts with Gαi to inhibit local cAMP production, preventing PKA activity and Gli3 cleavage. The SuFu·Gli-FL complex accumulates at the tips of primary cilia, dissociates, and activated Gli-FL (GliA*) then exits cilia and enters the nucleus to promote transcription of Hh target genes such as Gli1. It is not clear if Gpr175 undergoes an activation step (like Smo) in addition to ciliary translocation to exert its activity.
